Pathway figure: Phospholipase A2 reaction and actions of its products
Paper: iPLA2β and its Role in Male Fertility, Neurological Disorders, Metabolic Disorders, and Inflammation. John Turk, et al. Biochim Biophys Acta Mol Cell Biol Lipids. ;1864(6):846-860. PMC6432790, Figure 1
Possible Homo sapiens genes, matched automatically to the figure's text: LPA, PCSK7, ATF2, CREB5, CREB3, CREB3L3, ATF1, CREB1, CREM, CREB3L2, CREB3L1, CREB3L4

Caption: Phospholipids have a glycerol backbone and an esterified phosphate moiety at the sn-3 position that may also be esterified to a polar head group, such as choline, ethanolamine, glycerol, serine, inositol or phosphatidylglycerol. In the sn-2 position, a fatty acid moiety is esterified to the glycerol backbone. In the sn-1 position, there may be a second esterified fatty acid residue or there may be a saturated ether linkage to a fatty alcohol residue or a vinyl ether linkage to a fatty aldehdye residue. Phospholipases C cleave the diglyceride moiety from the phospho-headgroup. Phospholipases D cleave the polar head group from the phosphatidic acid moiety. Phospholipases A1 hydrolyze the sn-1 fatty acid substituent from the glycerol backbone to yield a free fatty acid and a 1-lysophospholipid, and Phospholipases A2 (PLA2) cleave the sn-2 substituent from the glycerol backbone to yield a free fatty acid and a 2-lysophospholipid. The products of PLA2 action on the phosphatidylcholine (PC) species illustrated in the figure are arachidonic acid and 2-lysophosphatidylcholine (LPC). Downstream effects of PLA2 action may arise from intrinsic actions of the fatty acid product or of its metabolites, such as oxygenated eicosanoids, or from actions of the lysophospholipid products or its metabolites. In the case of LPC, such metabolites could include the bioactive product lysophosphatidic acid (LPA), and an alkyl ether LPC species could also be acetylated to yield the lipid mediator Platelet Activating Factor (PAF), e.g., 1-O-hexadecyl-2-acetyl-sn-glycero-3-phosphocholine. Other downstream effects of PLA2 action can arise from remodeling or loss of the phospholipid substrate. With Group VIA PLA2 (iPLA2β) examples of downstream effects attributable to each of these possibilities are thought to occur. The free fatty acid arachidonic acid derived from iPLA2β action in pancreatic islet β-cells is thought to activate voltage-operated K+ channels,. A 12/15lipoxygenase product from iPLA2β-derived free arachidonic acid is thought to activate a RhoA kinase pathway to vascular smooth muscle cell activation in diabetic vasculopathy. LPC derived from iPLA2β action is thought to participate in CREB-mediated activation of transcriptional responses to viral infection in macrophages, and LPA derived from iPLA2β action is thought to stimulate macrophage migration into sites of vascular inflammation in diabetes. Ether linked LPC derived from iPLA2β action appears to provide substrate for PAF biosynthesis in inflamed endothelial cells,,. iPLA2β also appears to participate in the repair of oxidized cardiolipin species in mitochondria by excising oxygenated fatty acid residues, and with overwhelming mitochondrial injury this may lead to cytochrome c release and initiation of apoptosis–.
